Lipopolysaccharides (cpd27415) in ModelSEED biochemistry

formula C162H281N2O89P4R, charge -10, mass 4895.0; SMILES *O[C@H]1[C@H](O)[C@@H](O)[C@@H](O[C@H]2[C@@H](O[C@@H]3[C@@H](O)[C@@H](O[C@@H]4[C@H](O)[C@H](O[C@@H]5[C@H](O)[C@@H](O[C@H]6[C@@H]([C@H](O)CO)O[C@@](OC[C@H]7O[C@@H](OC[C@H]8O[C@H](OP(=O)([O-])[O-])[C@H](NC(=O)C[C@H](O)CCCCCCCCCCC)[C@@H](OC(=O)C[C@H](O)CCCCCCCCCCC)[C@@H]8O)[C@H](NC(=O)C[C@@H](CCCCCCCCCCC)OC(=O)CCCCCCCCCCC)[C@@H](OC(=O)C[C@@H](CCCCCCCCCCC)OC(=O)CCCCCCCCCCCCC)[C@@H]7OP(=O)([O-])[O-])(C(=O)[O-])C[C@H]6O[C@]6(C(=O)[O-])C[C@@H](O)[C@@H](O)[C@@H]([C@H](O)CO)O6)O[C@H]([C@@H](O)CO)[C@H]5OP(=O)([O-])[O-])O[C@H]([C@H](O)CO[C@H]5O[C@H]([C@@H](O)CO)[C@@H](O)[C@H](O)[C@@H]5O)[C@H]4OP(=O)([O-])[O-])O[C@H](CO[C@H]4O[C@H](CO)[C@H](O)[C@H](O)[C@H]4O)[C@H]3O)O[C@H](CO)[C@@H](O)[C@@H]2O)O[C@@H]1CO[C@H]1OC([C@@H](O)CO)[C@@H](O)[C@H](O)[C@@H]1O

Synonyms: a lipopolysaccharide

MetaCyc Lipopolysaccharides

Formed in:
- H2O + 3-Deoxyoctulosonyl-Lipopolysaccharides <=> KDO + Lipopolysaccharides (rxn17925, EC 3.2.1.144)
- H2O [inside] + ATP [inside] + Lipopolysaccharides [inside] => ADP [inside] + Phosphate [inside] + H+ [inside] + Lipopolysaccharides [outside] (rxn18680, EC 3.6.3.39, 7.5.2.f)
- lipid A-core + O-Antigens <=> H2O + Lipopolysaccharides (rxn42540)
- Lipopolysaccharides [inside] <=> Lipopolysaccharides [outside] (rxn47957)
- Lipooligosaccharide + O-Antigens <=> H2O + Lipopolysaccharides (rxn57317)
Consumed in:
- UDP-galactose + Lipopolysaccharides <=> UDP + 3-alpha-D-Galactosyl-[lipopolysaccharide glucose] (rxn17598, EC 2.4.1.44)
- UDP-N-acetylglucosamine + Lipopolysaccharides <=> UDP + N-ACETYL-ETCETERA-LIPOPOLYSACCHARIDE (rxn17606, EC 2.4.1.56)
- Lipopolysaccharides + UDP-GLUCOSE <=> UDP + D-Glucosyllipopolysaccharide (rxn17609, EC 2.4.1.58)
- Lipopolysaccharides + UDP-GLUCOSE <=> UDP + Glucosyl-Lipopolysaccharides (rxn17612, EC 2.4.1.73)
- CMP-KDO + Lipopolysaccharides <=> CMP + KDOIII-lipopolysaccharide (rxn26119)
- dTDP-rhamnose + Lipopolysaccharides <=> dTDP + CPD0-944 (rxn26121)